Compound: Cinnamtannin A2
KEGG compound C17625

Properties
  Formula: C60H50O24
  Exact mass: 1154.2692
  Mol weight: 1155.02

Cross-references
  PubChem: 96023969
  ChEBI: 81227
  KNApSAcK: C00009107
  NIKKAJI: J586.888B
